Relevance of miR-223 as Potential Diagnostic and Prognostic Markers in Cancer
Relevance of miR-223 as Potential Diagnostic and Prognostic Markers in Cancer . Faisal Aziz, et al. Biology (Basel). 2022 Feb;11(2):249. PMC8869096, F1

Role of miRNA223 in different cancers: (A) activated miR-223 negatively regulates the TLR4/MyD88-NF-κB signaling pathway. (B) miR-223 plays a role as a tumor suppressor in hepatocellular carcinoma by apoptosis through mTOR pathway activation. (C) miR-223 inhibits NLRP3 and its downstream factor CARD-PYD in breast cancer. (D) In colon cancer, miR-223 downregulates the transcription factor FoxO3a and BAM.

Text mining of the figure suggests these Homo sapiens genes: DEPTOR, MTOR, MLST8, NLRP3, CSP1, IL10, IL18
Text mining of the figure suggests these Mus musculus genes: Deptor, Mtor, Mlst8, Nlrp3, Il10, Il18
